# RGS5 (regulator of G protein signaling 5)

Organism: Homo sapiens
Source: PhosphoSitePlus regulatory sites

Modified sites with a known effect (1):
- S166 phosphorylation: HALMEKDsLPRFVRS | domain RGS | function: activity, induced; molecular association, regulation | protein binding: G-alpha 13 (disrupted) | note: increase intracellular Ca2+; GTPase activating function | PMID 17540411

Protein type: GAP; GAP, RGS
UniProt: O15539
